Proposed model of apo-A4 mediated signaling pathway in kidney injury
TNF-α-induced Inflammation Stimulates Apolipoprotein-A4 via Activation of TNFR2 and NF-κB Signaling in Kidney Tubular Cells. Hyung Ho Lee, et al. Sci Rep. 2017;7:8856. PMC5562825, F6

Proposed model of apo-A4 mediated signaling pathway in kidney injury. (A) TNF-α mediates an increase in apo-A4 expression during inflammatory AKI. TNF-α activates apo-A4 expression via the TNFR2-NFκB pathway. (B) Continuous kidney damage caused by ischemic reperfusion injury promotes apo-A4 deposition in kidney cells.

Automatic matches of the figure's words to Homo sapiens gene names (unchecked): NFKB1, REL, TNF, APOA4, RELB, NFKB2, TNFRSF1B, RELA
